MNXR120163: reaction in the MetaNetX namespace

Reaction: 4-(6-hydroxy-pyridin-3-yl)-4-oxobutanal (MNXM147815) + NADP(+) (MNXM5) + H2O (WATER) = 2 H(+) (MNXM1) + NADPH (MNXM738702) + 4-(6-hydroxypyridin-3-yl)-4-oxobutanoate (MNXM8191)
Mass and charge balanced.
EC numbers: 1.2.1

The same reaction in each source database:
- MetaCyc RXN-16530: 4-(6-hydroxy-pyridin-3-yl)-4-oxobutanal + NADP+ + H2O => 4-(6-hydroxypyridin-3-yl)-4-oxobutanoate + NADPH + 2 H+
- ModelSEED rxn47655: H2O + NADP + 4-(6-hydroxy-pyridin-3-yl)-4-oxobutanal = NADPH + 2 H+ + 6-Hydroxy-3-succinoylpyridine
